Complex: MYH9-TUBB4A complex
Species: Homo sapiens
Database: CORUM
Description: In prostate cancer cells, TUBB4A facilitates tumor growth and metastasis through MYH9-mediated GSK3beta/beta-catenin signalling. During the metastatic process, interaction of TUBB4A with MYH9 may protect the nucleus to avoid DNA damage and maintain tumor cell survival through the NF-kappaB signalling response and activation.
Functions: response to tumor cell; regulation of response to tumor cell; myosin binding; beta-tubulin binding
Disease: High expression levels of TUBB4A are associated with aggressive prostate cancers and poor patient survival, especially for African-American men.
Cell line: prostate tissue, primary prostate cancer
Purification: coimmunoprecipitation; far western blotting; mass spectrometry studies of complexes
Reference: PMID 35589707

Subunits (2):
- MYH9 (myosin heavy chain 9): Myosin-9
- TUBB4A (tubulin beta 4A class IVa): Tubulin beta-4A chain
